# CYP1B1
Class: enzyme
Family: CYP1 family
Genes: human CYP1B1; mouse Cyp1b1; rat Cyp1b1

Ligands:
1. 2,3',4,5'-Tetramethoxystilbene (inhibitor, inhibition; pIC50 8.2; human; PMID 11754588)
2. 5H3'FPE (inhibitor, inhibition; pIC50 7.6; human; PMID 23600958)
3. acacetin (inhibitor, inhibition; pKi 8.1; human; PMID 28458135)
4. apigenin (inhibitor, inhibition; pKi 7.2; human; PMID 21482471)
5. berberine (inhibitor, inhibition; pKi 7.4; human; PMID 28458135)
6. chrysin (inhibitor, inhibition; pKi 7.8; human; PMID 21482471)
7. diosmetin (inhibitor, inhibition; pKi 7.8; human; PMID 21482471)
8. eupatorin (inhibitor, inhibition; pKi 7.5; human; PMID 21482471)
9. myricetin (inhibitor, inhibition; pKi 7.6; human; PMID 21482471)
10. quercetin (inhibitor, inhibition; pKi 7.6; human; PMID 28458135)